2-hydroxyhexacosanoyl-CoA (cpd37523) in ModelSEED biochemistry

formula C47H82N7O18P3S, charge -4; SMILES CCCCCCCCCCCCCCCCCCCCCCCCC(O)C(=O)SCCNC(=O)CCNC(=O)[C@H](O)C(C)(C)COP(=O)([O-])OP(=O)([O-])OC[C@H]1O[C@@H](n2cnc3c(N)ncnc32)[C@H](O)[C@@H]1OP(=O)([O-])[O-]; InChIKey LVZUJAQAVMAPMT-RVNPWDOLSA-J

Synonyms: 2-OH-C26-CoA(4-); 2-hydroxy-cerotoyl-CoA(4-); 2-hydroxy-hexacosanoyl-CoA(4-); 2-hydroxycerotoyl-CoA(4-)

ChEBI 134414

Consumed in:
- Phytosphingosine + 2-hydroxyhexacosanoyl-CoA <=> CoA + H+ + N-(2-hydroxyhexacosanyl)-(4R)-hydroxysphinganine (rxn50196)
- Sphinganine + 2-hydroxyhexacosanoyl-CoA <=> CoA + H+ + N-(2-hydroxyhexacosanoyl)-sphinganine (rxn50197)